Spinal CCL2 Promotes Pain Sensitization by Rapid Enhancement of NMDA-Induced Currents Through the ERK-GluN2B Pathway in Mouse Lamina II Neurons.
Spinal CCL2 Promotes Pain Sensitization by Rapid Enhancement of NMDA-Induced Currents Through the ERK-GluN2B Pathway in Mouse Lamina II Neurons. Hui Zhang, et al. Neurosci Bull. 2020 Nov;36(11):1344-1354. PMC7674543, F8

Diagram of the model. Following peripheral inflammation, directly released CCL2 acts on CCR2 on superficial dorsal horn neurons; this activates the ERK signaling cascade, leading to up-regulation of GluN2B on the cell membrane, and inducing chronic pain.

Automatic matches of the figure's words to Homo sapiens gene names (unchecked): CCL2, CCR2, MAPK3, MAPK1, GRIN2B
